Reactive Oxygen Species
Aquarana catesbeiana, Comparative Toxicogenomics Database, MeSH D017382

Effects on cell and tissue processes:
- [cyanoginosin LR results in increased detection of oxidative stress] which results in increased abundance of Reactive Oxygen Species, in Intestines (PMID 34863901)
- [cyanoginosin LR affects reactive oxygen species metabolic process] which results in increased abundance of Reactive Oxygen Species, in Intestines (PMID 34863901)
